MetaCyc pathway: lactucaxanthin biosynthesis

3 reactions in ModelSEED biochemistry, ordered through shared intermediates.

1. rxn07631 | carotenoid psi-end group lyase (decyclizing) | delta-Carotene => epsilon-Carotene | EC 5.5.1.18
2. rxn24575 | epsilon-carotene hydroxylase | O2 + epsilon-Carotene + Donor-H2 <=> H2O + Acceptor + epsilon,epsilon-carotene-3-diol | EC 1.14.99.-
3. rxn24573 | epsilon,epsilon-carotene-3-diol hydroxylase | O2 + epsilon,epsilon-carotene-3-diol + Donor-H2 <=> H2O + Lactucaxanthin + Acceptor | EC 1.14.99.-

Classes: C40 Carotenoid Biosynthesis; Tetraterpenoid Biosynthesis; Carotenoid Biosynthesis; Terpenoid Biosynthesis; Secondary Metabolite Biosynthesis